MNXR103028: Phospholipase D (18:0/18:4(5Z,9Z,12Z,15Z))

Reaction: Phosphatidylethanolamine (18:0/18:4(5Z,9Z,12Z,15Z)) + H2O = 1-octadecanoyl,2-(5Z,9Z,12Z,15Z)-octadecatetraenoyl-sn-glycerol 3-phosphate + ethanolamine
Not balanced or not checked.
Compounds:
- Phosphatidylethanolamine (18:0/18:4(5Z,9Z,12Z,15Z)) (MNXM146214; biggM:pe1801845Z9Z12Z15Z)
- H2O (WATER; mnx:WATER), H2O, charge 0, SMILES [H]O[H]
- 1-octadecanoyl,2-(5Z,9Z,12Z,15Z)-octadecatetraenoyl-sn-glycerol 3-phosphate (MNXM148596; biggM:pa1801845Z9Z12Z15Z)
- ethanolamine (MNXM218; chebi:57603), C2H8NO, charge 1, SMILES [NH3+]CCO

The same reaction in each source database:
- BiGG PLPSD1801845Z9Z12Z15Z (Phospholipase D (18:0/18:4(5Z,9Z,12Z,15Z))): Ethanolamine + H+ + 1-octadecanoyl,2-(5Z,9Z,12Z,15Z)-octadecatetraenoyl-sn-glycerol 3-phosphate = H2O H2O + Phosphatidylethanolamine (18:0/18:4(5Z,9Z,12Z,15Z))
- ModelSEED rxn35199 (phospholipase D (18:0/18:4(5Z,9Z,12Z,15Z)); R_PLPSD1801845Z9Z12Z15Z): H2O + phosphatidylethanolamine (18:0/18:4(5Z,9Z,12Z,15Z)) = H+ + Aminoethanol + 1-octadecanoyl,2-(5Z,9Z,12Z,15Z)-octadecatetraenoyl-sn-glycerol 3-phosphate
